Reaction: Gly-Phe [side 1] + H(+) [side 1] + ADP [side 1] + phosphate [side 1] = Gly-Phe [side 2] + ATP [side 1] + H2O [side 1]
Mass and charge balanced. Transport between compartments.
Compounds:
- Gly-Phe (MNXM1093062; biggM:gly_phe)
- H(+) (MNXM1; mnx:PROTON), H, charge 1, SMILES [H+]
- ADP (MNXM40333; chebi:456216), C10H12N5O10P2, charge -3, SMILES NC1=NC=NC2=C1N=CN2[C@@H]1O[C@H](COP(=O)([O-])OP(=O)([O-])[O-])[C@@H](O)[C@H]1O
- phosphate (MNXM9; chebi:43474), HO4P, charge -2, SMILES [H]OP(=O)([O-])[O-]
- ATP (MNXM3; chebi:30616), C10H12N5O13P3, charge -4, SMILES NC1=NC=NC2=C1N=CN2[C@@H]1O[C@H](COP(=O)([O-])OP(=O)([O-])OP(=O)([O-])[O-])[C@@H](O)[C@H]1O
- H2O (WATER; mnx:WATER), H2O, charge 0, SMILES [H]O[H]

The same reaction in each source database:
- BiGG: ADP C10H12N5O10P2 [cytosol] + Phosphate [cytosol] + Gly-Phe [cytosol] = ATP C10H12N5O13P3 [cytosol] + H2O H2O [cytosol] + Gly-Phe [extracellular]

Names: Gly-Phe ABC transporters

Source identifiers: BiGG GLYPHEtr
MetaNetX MNXR157883
